Compound: 2-Benzylmalic acid
KEGG compound C20653
Also called: 2-Benzylmalate

[Properties]
- Formula: C11H12O5
- Exact mass: 224.0685
- Mol weight: 224.21

[Reactions]
- Phenylpyruvate + Acetyl-CoA + H2O <=> 2-Benzylmalic acid + CoA (R10500, EC 2.3.3.-)
- 2-Benzylmalic acid <=> 3-Benzylmalic acid (R10501, EC 4.2.1.-)

[Pathways]
- Phenylalanine, tyrosine and tryptophan biosynthesis (map00400)
- Metabolic pathways (map01100)
- 2-Oxocarboxylic acid metabolism (map01210)

[Cross-references]
- CAS: 16947-49-2
- PubChem: 172232376
